Organism: Trimeresurus stejnegeri
EC: 3.1.1.4
Specific function: Snake venom phospholipase A2 that induces fast and sustaining local edema a few hours after injection (5-10 ug) in the hind paw, and prolongs the coagulation time of human plasma. Exhibits moderate hydrolytic activities and prefers the zwitterionic micelles (dPPC with Triton X-100) to the anionic micelles (dPPC with deoxycholate). PLA2 catalyzes the calcium-dependent hydrolysis of the 2-acyl groups in 3-sn-phosphoglycerides.
Domains: Phospholip_A2_1 (PF00068)

Associated metabolites:
Triton X-100

Gene Ontology:
Biological process: phospholipid metabolic process; lipid catabolic process; arachidonic acid secretion
Cellular component: extracellular region
Molecular function: calcium ion binding; phospholipase A2 activity; toxin activity; phospholipase A2 activity (consuming 1,2-dipalmitoylphosphatidylcholine); phospholipase A2 activity consuming 1,2-dioleoylphosphatidylethanolamine)

References:
PMID 12959640

Protein: Basic phospholipase A2 Ts-G6D49 (UniProt Q6H3C5, HMDBP14595); also called svPLA2, Phosphatidylcholine 2-acylhydrolase